NCBP2: innate immunity interactions
Curated in InnateDB. Organism: Homo sapiens.

- BMI1 interacts with NCBP2 (physical association). coimmunoprecipitation, epithelial cell, prostate gland, PMID 24457600; affinity chromatography technology, PMID 24457600